MNXR158845: Beta-1, 3-Galactosyl-O-Glycosyl-Glycoprotein Beta-1, 6-N-Acetylglucosaminyltransferase

Reaction: (GalNAc)1 (GlcNAc)1 (Ser/Thr)1 + UDP = UDP-N-acetyl-alpha-D-glucosamine + N-Acetyl-alpha-D-galactosaminyl-polypeptide
Not balanced or not checked.
Compounds:
- (GalNAc)1 (GlcNAc)1 (Ser/Thr)1 (MNXM1092270; biggM:M01871)
- UDP (MNXM1102128; chebi:58223), C9H11N2O12P2, charge -3, SMILES O=C1C=CN([C@@H]2O[C@H](COP(=O)([O-])OP(=O)([O-])[O-])[C@@H](O)[C@H]2O)C(=O)N1
- UDP-N-acetyl-alpha-D-glucosamine (MNXM1104529; chebi:57705), C17H25N3O17P2, charge -2, SMILES CC(=O)N[C@H]1[C@@H](OP(=O)([O-])OP(=O)([O-])OC[C@H]2O[C@@H](N3C=CC(=O)NC3=O)[C@H](O)[C@@H]2O)O[C@H](CO)[C@@H](O)[C@@H]1O
- N-Acetyl-alpha-D-galactosaminyl-polypeptide (MNXM7559; keggC:C04387), C8H14NO6*, charge 0, SMILES [*]O[C@H]1O[C@H](CO)[C@H](O)[C@H](O)[C@H]1NC(C)=O

The same reaction in each source database:
- BiGG HMR_7180 (Beta-1, 3-Galactosyl-O-Glycosyl-Glycoprotein Beta-1, 6-N-Acetylglucosaminyltransferase): UDP C9H11N2O12P2 + (GalNAc)1 (GlcNAc)1 (Ser/Thr)1 = Tn antigen g + UDP-N-acetyl-D-glucosamine
